Organism: Homo sapiens

Receptors in cell-cell communication lists:
- ULBP3 (UL16-binding protein 3): listed by Cellinker (via LIANA)

Ligand: F3
Protein name: Tissue factor